Text mining of the figure suggests these Homo sapiens genes: MICE, IL1B, BAX, BCL2, CASP3, NOS1

Caption: The schematic diagram represents the treatment schedule and the mechanism of NAM neuroprotection in mouse brains. The schematic representation (A) showing that NAM was treated for 7 days following the brain injury in mice and (B) showing that NAM treatment for 7 days ameliorated neuroinflammation, neuronal apoptosis, and rescued memory impairment via regulation of RAGE/JNK/NF-KB signaling pathway after mouse brain injury.
Paper: Nicotinamide Improves Functional Recovery via Regulation of the RAGE/JNK/NF-κB Signaling Pathway after Brain Injury. Sayed Ibrar Alam, et al. J Clin Med. 2019 Feb;8(2):0. PMC6406790, F1
Pathway figure: The schematic diagram represents the treatment schedule and the mechanism of NAM neuroprotection in mouse brains
